MNXR191403: miltiradiene,NADPH:oxygen oxidoreductase (ferruginol forming)

Reaction: 2 H(+) + 2 O2 + 2 NADPH + miltiradiene = ferruginol + 2 NADP(+) + 3 H2O
Mass and charge balanced.
Compounds:
- H(+) (MNXM1; mnx:PROTON), H, charge 1, SMILES [H+]
- O2 (MNXM735438; chebi:15379), O2, charge 0, SMILES O=O
- NADPH (MNXM738702; chebi:57783), C21H26N7O17P3, charge -4, SMILES NC(=O)C1=CN([C@@H]2O[C@H](COP(=O)([O-])OP(=O)([O-])OC[C@H]3O[C@@H](N4C=NC5=C4N=CN=C5N)[C@H](OP(=O)([O-])[O-])[C@@H]3O)[C@@H](O)[C@H]2O)C=CC1
- miltiradiene (MNXM97168; chebi:65037), C20H32, charge 0, SMILES CC(C)C1=CCC2=C(CC[C@H]3C(C)(C)CCC[C@]23C)C1
- ferruginol (MNXM53319; chebi:78274), C20H30O, charge 0, SMILES CC(C)C1=C(O)C=C2C(=C1)CC[C@H]1C(C)(C)CCC[C@]21C
- NADP(+) (MNXM5; chebi:58349), C21H25N7O17P3, charge -3, SMILES NC(=O)C1=CC=C[N+]([C@@H]2O[C@H](COP(=O)([O-])OP(=O)([O-])OC[C@H]3O[C@@H](N4C=NC5=C4N=CN=C5N)[C@H](OP(=O)([O-])[O-])[C@@H]3O)[C@@H](O)[C@H]2O)=C1
- H2O (WATER; mnx:WATER), H2O, charge 0, SMILES [H]O[H]
EC numbers: 1.14.13.190 (Transferred entry: 1.14.14.175)

The same reaction in each source database:
- ModelSEED rxn40461 (miltiradiene,NADPH:oxygen oxidoreductase (ferruginol forming)): 2 NADPH + 2 O2 + 2 H+ + miltiradiene = 3 H2O + 2 NADP + Ferruginol
